Text mining of the figure suggests these Homo sapiens genes: LPA, RAC1, DNMT1, YAP1, EGR1, C3, KLF5, S100A8, S100A9, CCND1, CDK4, FBXW7

Caption: Current mechanisms underlying KLF5 effects on kidney diseases. KLF5 can regulate inflammation, apoptosis, fibrosis and cell proliferation in kidney via activation/inhibition of a variety of pathways, as detailed in the current review article. Various signalling pathways modulated by KLF5 are colour‐coded and references attached to each pathway are included in the figure
Paper: Roles of Krüppel‐like factor 5 in kidney disease. Jia Li, et al. J Cell Mol Med. 2021 Mar;25(5):2342-2355. PMC7933973, F1
Pathway figure: Current mechanisms underlying KLF5 effects on kidney diseases
